GPR161: pathway-derived functional interactions
Reactome functional interaction network. Organism: Homo sapiens.

GPR161 is functionally linked, without direction, to [same complex, shared input] IFT122, IFT140, TTC21B, TULP3, WDR19, WDR35.
GPR161 is functionally linked, without direction, to [same reaction] GNAS.